Ackermannviridae homing endonuclease
KEGG ortholog K27248

Functional classification
KEGG Orthology (KO) > Not Included in Pathway or Brite > Unclassified: genetic information processing > Viral proteins
